A KEGG ortholog group

[Reactions catalysed]
- L-Leucyl-tRNA + Protein <=> tRNA(Leu) + L-Leucyl-protein (R03813)
- L-Leucyl-tRNA + L-Lysyl-protein <=> tRNA(Leu) + L-Leucyl-L-lysyl-protein (R11443)
- L-Leucyl-tRNA + L-Arginyl-protein <=> tRNA(Leu) + L-Leucyl-L-arginyl-protein (R11444)

[Functional classification]
- KEGG Orthology (KO) > Not Included in Pathway or Brite > Unclassified: metabolism > Enzymes with EC numbers
- Enzymes > 2. Transferases > 2.3  Acyltransferases > 2.3.2  Aminoacyltransferases > 2.3.2.6  lysine/arginine leucyltransferase

Name of this ortholog: leucyl/phenylalanyl-tRNA---protein transferase
KEGG ortholog K00684
Symbol: aat
EC: 2.3.2.6

[Genes in model organisms]
- Escherichia coli K-12 MG1655: aat
- Pseudomonas aeruginosa PAO1: aat
- Synechocystis sp. PCC 6803: aat

[Cross-references]
- COG: COG2360
- GO: 0008914

[References]
- Suto K et al. Crystal structures of leucyl/phenylalanyl-tRNA-protein transferase and its complex with an aminoacyl-tRNA analog. EMBO J 25:5942-50 (2006) PMID:17110926
